MNXR179496: RXN-7652

Reaction: (S)-eriodictyol + NADP(+) = O2 + (2S)-naringenin + NADPH
Not balanced or not checked.
Compounds:
- (S)-eriodictyol (MNXM1326; chebi:28412), C15H12O6, charge 0, SMILES O=C1C[C@@H](C2=CC(O)=C(O)C=C2)OC2=C1C(O)=CC(O)=C2
- NADP(+) (MNXM5; chebi:58349), C21H25N7O17P3, charge -3, SMILES NC(=O)C1=CC=C[N+]([C@@H]2O[C@H](COP(=O)([O-])OP(=O)([O-])OC[C@H]3O[C@@H](N4C=NC5=C4N=CN=C5N)[C@H](OP(=O)([O-])[O-])[C@@H]3O)[C@@H](O)[C@H]2O)=C1
- O2 (MNXM735438; chebi:15379), O2, charge 0, SMILES O=O
- (2S)-naringenin (MNXM738152; chebi:17846), C15H12O5, charge 0, SMILES O=C1C[C@@H](C2=CC=C(O)C=C2)OC2=CC(O)=CC(O)=C12
- NADPH (MNXM738702; chebi:57783), C21H26N7O17P3, charge -4, SMILES NC(=O)C1=CN([C@@H]2O[C@H](COP(=O)([O-])OP(=O)([O-])OC[C@H]3O[C@@H](N4C=NC5=C4N=CN=C5N)[C@H](OP(=O)([O-])[O-])[C@@H]3O)[C@@H](O)[C@H]2O)C=CC1

The same reaction in each source database:
- ModelSEED rxn30913 (RXN-7652; reac_950): NADPH + O2 + Naringenin = NADP + Eriodictyol
